Subpathway-LNCE: Identify dysfunctional subpathways competitively regulated by lncRNAs through integrating lncRNA-mRNA expression profile and pathway topologies
Subpathway-LNCE: Identify dysfunctional subpathways competitively regulated by lncRNAs through integrating lncRNA-mRNA expression profile and pathway topologies. Xinrui Shi, et al. Oncotarget. 2016 Oct 25;7(43):69857-69870. PMC5342520, Figure 2

Ellipse, triangle and hexagon nodes represent genes, lncRNAs and miRNAs, respectively. Red and balck node labels represent differential and non-differential genes/lncRNAs, respectively, and gray node labels represent miRNAs. (A) Calcium signaling subpathway (path: 04020_1, FDR= 7.87E-14). (B) Focal adhesion subpathway (path: 04070_1, FDR= 7.19E-12). (C) Phosphatidylinositol signaling system subpathway (path:00030_1, FDR=0.20E-2).

Automatic matches of the figure's words to Homo sapiens gene names (unchecked): GNAL, PPIF, MEG3, THAP7-AS1, ATP2A1, CAV3, PLCB1, PLCD3, LINC00173, DLEU2, PPP1CC, ROCK1, MIAT, ACTN4, ZYX, FGD5-AS1, DGKZ, H1-7, PTK2, CCND2, PTEN, SHC1, ITPKC, ITPKA, LINC00319, CALML3
